# Allantoate + Orthophosphate <=> (S)-Ureidoglycine + Carbamoyl phosphate
KEGG reaction R12703

Equation
Allantoate + Orthophosphate <=> (S)-Ureidoglycine + Carbamoyl phosphate

Compounds
  Orthophosphate (C00009, H3PO4)
  Carbamoyl phosphate (C00169, CH4NO5P)
  Allantoate (C00499, C4H8N4O4)
  (S)-Ureidoglycine (C02091, C3H7N3O3)

Substrate-product pairs
  Allantoate / (S)-Ureidoglycine (RC00064)

Pathways
  Purine metabolism (map00230)
  Metabolic pathways (map01100)

Enzymes
  ureidoglycine carbamoyltransferase (EC 2.1.3.16)

Orthologs
  ureidoglycine carbamoyltransferase (K24871)

Cross-references
  RHEA: 69391
